Organism: Homo sapiens

Ligands in cell-cell communication lists:
HDGFL3 (Hepatoma-derived growth factor-related protein 3): listed by Qiao 2014

Receptor: PTPN18
Protein name: Tyrosine-protein phosphatase non-receptor type 18